SHOC2-MRAS-PPP1CA complex
Organism: Homo sapiens
Complex Portal accession: CPX-25716
Also called: SMP complex; KIAA0862-RRAS3-PPP1CA complex
Assembly: Heterotrimer

Holophosphatase complex which dephosphorylates members of RAF family proteins, RAF1 (P04049), BRAF (P15056) and ARAF (P10398) at key inhibitory phosphorylation sites Ser-259, Ser-365 and Ser-214, respectively, while eliminating inhibitory phosphorylation on RAF family proteins to potentiate MAPK signalling. Functions as a key regulator of RTK-RAS signalling, a pathway which regulates cell proliferation and survival through the MAP kinase cascade. Mutations mapped to protein-protein interfaces in the complex impair complex formation and stabilization. Gain-of-function and loss-of-function mutations in SHOC2 are linked to driving RASopathy and RAS-driven cancers.

Properties: Tripartite molecular structure in which a crescent-shaped SHOC2 acts as a scaffolding component to bind PPP1CA and MRAS through its Leucine-rich repeat region, and SHOC2 further interacts with a cryptic RVxF binding pocket in the N-terminal disordered region of PPP1CA. Initial complex formation is mediated by SHOC2-PPP1CA interactions and is stabilized by binding of GTP-loaded MRAS. MRAS activation leads to membrane localization of the SMP complex and dephosphorylation of RAF family proteins.

Gene Ontology: cytoplasm (GO:0005737); positive regulation of Ras protein signal transduction (GO:0046579); protein phosphatase type 1 complex (GO:0000164); protein serine/threonine phosphatase activity (GO:0004722)

Components:
- manganese(2+) (CHEBI:29035), 2 copies
- GTP(4-) (CHEBI:37565), 1 copy
- MRAS (Ras-related protein M-Ras, UniProt O14807), 1 copy
- PPP1CA (Serine/threonine-protein phosphatase PP1-alpha catalytic subunit, UniProt P62136), 1 copy
- SHOC2 (Leucine-rich repeat protein SHOC-2, UniProt Q9UQ13), 1 copy

Disease: RASopathy [EFO:1001502]: Developmental syndrome caused by germline mutations in genes that alter the RAS subfamily and mitogen-activated protein kinases that control signal transduction. Known rasopathies include Noonan syndrome, LEOPARD syndrome, Colstello syndrome, neurofibromatosis type 1 and autoimmune lymphoproliferative syndrome. RASopathy syndromes are characterized by congenital cardiac, skeletal, and cognitive deficits.; Cancer [MONDO:0004992]: A tumor composed of atypical neoplastic, often pleomorphic cells that invade other tissues. Malignant neoplasms often metastasize to distant anatomic sites and may recur after excision. The most common malignant neoplasms are carcinomas (adenocarcinomas or squamous cell carcinomas), Hodgkin and non-Hodgkin lymphomas, leukemias, melanomas, and sarcomas.
EC: 3.6.5.2, 3.1.3.16
Rhea reactions: RHEA:20629, RHEA:19669, RHEA:47004
PDB structures: 7TXH, 7UPI, 7TVF
Evidence: physical interaction evidence used in manual assertion (ECO:0000353); emdb:EMD-26667
References: PMID 35831509, PMID 35830882, PMID 36175670